SynGO synapse annotation of Gabre
Organism: Rattus norvegicus
Type: Gene Ontology causal activity model
Rationale: Authors use a combination of gene expression, protein localization, and comparison of intrinsic channel properties and sensitivity to a variety of GABAAR a(nta)gonists and allosteric modulators between fast GABA currents in LC neurons and heterologously expressed receptors in oocytes, to conclude that fast synaptic GABAA currents in locus coeruleus neurons are mediated by a GABAAR that contains the epsilon subunit: "Our results support the hypothesis that GABAA transmission in the LC relies on receptors with unique properties: 1) mRNA coding for epsilon, but not for any subunit in the gamma family, is expressed in the LC, and the epsilon subunit is found at the plasma membrane; 2) LC neurons in vivo display minimal sensitivity to the wide-spectrum benzodiazepine, flunitrazepam, a property conferred by the epsilon subunit on recombinant receptors; 3) sensitivity to benzodiazepine is differential because diazepam, another wide-spectrum benzodiazepine, is effective; and 4) the kinetic parameters of GABAergic transmission in the LC are unusually slow". Experimental description: "The epsilon protein is expressed in the LC of 21-day old rats."
Gene products: Gabre

Annotated activities:
1. transmitter-gated monoatomic ion channel activity involved in regulation of postsynaptic membrane potential, enabled by Gabre [patch-clamp recording, pharmacological assay: PMID 19625540]
   occurs in: GABA-ergic synapse (part of pons) [PMID 19625540]